MNXR114057: reaction in the MetaNetX namespace

Reaction: 3-[(2-aminoethyl)sulfanyl]-6-ethyl-7-oxo-1-azabicyclo[3.2.0]heptane-2-carboxylic acid (MNXM147061) = 2,3-Dihydrothienamycin (MNXM147709)
Not balanced or not checked.

The same reaction in each source database:
- KEGG R10739: C20819 <=> 2,3-Dihydrothienamycin
- ModelSEED rxn40470: C20819 = 2,3-Dihydrothienamycin
